Altered Cell Differentiation Signaling leads to Altered Bone Cell Homeostasis
Key event relationship 3320, AOP-Wiki
Upstream event: Altered Cell Differentiation Signaling
Downstream event: Altered Bone Cell Homeostasis

Taxa (evidence): human (low), mouse (high), rat (moderate)
Life stages: Juvenile (moderate), Adult (moderate)
Sex: Unspecific (high), Male (high), Female (low)

Part of:
- Glucocorticoid Receptor Agonism Leading to Impaired Fin Regeneration (AOP 334)
- Deposition of energy leading to occurrence of bone loss (AOP 482)

Description:
Signaling pathways involved in cellular differentiation are important in the maintenance of bone cell homeostasis. This process refers to the deposition and resorption of bone matrix by osteoblasts and osteoclasts, respectively. The Wnt/ß-catenin pathway is activated in osteoblasts and the receptor activator of nuclear factor kappa Β ligand/osteoprotegerin (RANK-L/OPG) pathway regulates osteoclast differentiation. Osteoclasts originate from hematopoietic stem cells, RANK-L stimulates these progenitor cells to differentiate into pre-osteoclasts (Donaubauer et al., 2020; Smith, 2020b). Binding of RANK-L to its receptor on the osteoclast surface, RANK, triggers the expression of genes associated with osteoclastic bone resorption (Donaubauer et al., 2020). Newly formed mature osteoclasts are multi-nucleated and secrete resorptive proteins and molecules, including hydrochloric acid, tartrate-resistant acid phosphatase (TRAP), Cathepsin K (CTSK), and matrix metalloproteinase (MMP), among others, which degrade bone tissue and can be used as indicators of osteoclast activity (Smith, 2020b). As such, pathways involved in RANK-L activation are important to increased bone resorption.
Mesenchymal stem cells (MSCs) are the precursors to osteoblasts and these cells differentiate upon stimulation by signaling molecules such as tumor growth factor (TGF)-ß, Wnt, and bone morphogenic protein (BMP) (Chen, Deng and Li, 2012; Maeda et al., 2019). Alterations in these signaling pathways result in altered differentiation of MSCs and pre-osteoblasts. Early maturation of osteoblasts is regulated by runt-related transcription factor 2 (Runx2) as well as the Wnt/ß-catenin signaling pathway; altered signaling in these pathways ultimately leads to decreased production of osteoblast markers of bone deposition, including alkaline phosphatase (ALP), osteocalcin (OCN), and collagen, among others (Chatziravdeli, Katsaras and Lambrou, 2019; Manolagas and Almeida, 2007).
Tight regulation of osteoblast and osteoclast differentiation as well as bone deposition and resorption are crucial to homeostatic bone turnover. Under stress the aforementioned signaling pathways become dysregulated both internally and by external signals, resulting in altered bone cell homeostasis as measured by production of bone depositing/resorbing proteins and their by-products leading to increased osteoclast number and activity and a decrease in osteoblast number (Chatziravdeli, Katsaras and Lambrou, 2019; Donaubauer et al., 2020; Smith, 2020a; Smith, 2020b; Tian et al., 2017).

Weight of evidence:
Overall weight of evidence: High

Biological plausibility:
The biological rationale for linking altered cell differentiation signaling to altered bone cell homeostasis is strongly supported by a number of review articles published on the subject. A recent review by Donaubauer et al. (2020) discusses internal and external signaling pathways in osteoblasts and osteoclasts that are influenced from exposure to a multitude of stressors. A number of reviews also discuss signaling pathways affecting osteoblast and osteoclast differentiation as well as the integral role osteoblasts play in the differentiation of osteoclasts through the RANK-L/OPG pathway (Arfat et al., 2014; Bellido, 2014; Boyce and Xing, 2007; Chatziravdeli, Katsaras and Lambrou, 2019; Chen, Deng and Li, 2012; Donaubauer et al., 2020; Maeda et al., 2019; Manolagas and Almeida, 2007; Smith, 2020a; Smith, 2020b; Willey et al., 2011).
The RANK/RANK-L pathway plays a central role in the differentiation of osteoclasts, as both RANK-L and OPG, an inhibitor of RANK-L, are secreted by osteoblasts and osteocytes (Boyce and Xing, 2007; Donaubauer et al., 2020). The upregulation of RANK-L and downregulation of OPG secretion by osteoblasts indirectly affect osteoclasts and ultimately increase the resorption of bone matrix (Chatziravdeli, Katsaras and Lambrou, 2019; Donaubauer et al., 2020).
RANK-L, upon binding to its receptor on the osteoclast surface, RANK, internally activates cytokine NF-kB in osteoclasts, as well as growth and survival signaling cascades of extracellular signal-regulated kinase (ERK), TNF, and IL-6, preventing apoptosis and promoting differentiation of osteoclasts (Donaubauer et al., 2020; Tian et al., 2017). Over-expression of RANK-L will over-stimulate these downstream pathways leading to the activation of the master transcription factor of osteoclasts, nuclear factor of activated T cells 1 (NFATc1). NFATc1 is responsible for the transcription of genes specific to osteoclastic bone resorption including TRAP and CTSK (Donaubauer et al., 2020; Smith, 2020b). Overexpression of RANK-L results in increased transcription of TRAP and CTSK genes and ultimately, increased bone resorption.
Osteoblastogenesis itself is also tightly regulated by external signals, of which Wnt (activator of Wnt/ß-catenin pathway) is often discussed in the literature (Arfat et al., 2014; Chen, Deng and Li, 2012; Maeda et al., 2019; Smith, 2020b). The canonical Wnt/ß-catenin pathway plays a central role in osteoblast differentiation, as Wnt stimulation preserves ß-catenin from ubiquitination/ degradation, allowing it to translocate to the nucleus and induce expression of key osteoblast genes (Maeda et al., 2019; Manolagas and Almeida, 2007). Dysregulation of key components in this pathway result in significantly depressed protein expression/activity of ALP and OCN, implicating this pathway in the depression of osteoblastic bone deposition (Arfat et al., 2014; Maeda et al., 2019; Manolagas and Almeida, 2007; Tian et al., 2017). As such, Wnt signaling is of paramount importance for preservation of bone mass, as ß-catenin commits precursors to the osteoblast lineage (Manolagas and Almeida, 2007; Tian et al., 2017). Runx2 and Osterix (OSX), among others, are also key transcription factors involved in the early maturation osteoblasts, as they advance the progressive differentiation of MSCs and coordinate the expression of key proteins essential to osteoblast function; downregulation of Runx2 and OSX in osteoblasts is concordant with decreases in ALP and OCN activity (Arfat et al., 2014; Chatziravdeli, Katsaras and Lambrou, 2019).
Although less direct, altered osteocyte signaling also plays a key role in the loss of homeostasis among bone cells as osteocytes are the most abundant cell type in bones and are key regulators of bone metabolism. Osteocytes can stimulate osteoclastogenesis by increasing production and release of high mobility group box 1 (HMGB1) and elevating the RANK-L/OPG ratio, inducing the maturation of osteoclast precursors and promoting bone resorption (Arfat et al., 2014; Donaubauer et al., 2020; He et al., 2019). Further, osteocytes with increased expression of Dkk1 and sclerostin result in potent antagonization of bone morphogenic proteins (BMPs) and diversion of LRP5/6 (coreceptors in the Wnt pathway) from Wnt signaling, ultimately inhibiting osteoblast differentiation (Bellido, 2014; Chandra et al., 2017).

Empirical evidence:
The empirical data obtained for this KER strongly supports a link of altered cell differentiation signaling leading to altered bone cell homeostasis. The majority of empirical evidence is derived from research using various stressors including X-rays and gamma rays as well as microgravity. These exposures are both known to directly/indirectly induce alterations in relevant signaling pathways of bone cells leading to the deposition and resorption of bone in a dose-dependent manner (Bai et al., 2020; Chandra et al., 2017; Chen et al., 2020; Goyden et al., 2015; He et al., 2019; He et al., 2020; Kook et al., 2015; Li et al., 2020; Liu et al., 2018; Rucci et al., 2007; Sambandam et al., 2016; Saxena et al., 2011; Yang et al., 2019; Zhang et al., 2019).
Incidence concordance
There is some evidence that signaling pathways demonstrate greater changes following a stressor than altered bone cell homeostasis. He et al. (2019) demonstrated this in osteocytes irradiated with 4 and 8 Gy of gamma rays through increases to HMGB1 and the RANK-L/OPG ratio that were greater than the increases to osteoclast numbers. X-ray irradiation of mice at 16 Gy resulted in a 2.5-fold increase in sclerostin (Wnt/β-catenin pathway inhibitor) and a 0.5-fold decrease in osteoblast number (Chandra et al., 2017). After 8 Gy of X-ray irradiation of human bone marrow mesenchymal stem cells (hBMMSCs) Sox2 and Nanog decreased to less than 0.1-fold, while ALP activity decreased 0.5-fold (Liu et al., 2018). Microgravity exposure to mice increased the RANK-L/OPG ratio 3.5-fold while osteoblast markers decreased a maximum of 0.3-fold and osteoclast markers increased a maximum of 2-fold (He et al., 2020). Microgravity exposure to rats also led to decreases in osteoblast signaling molecules between 0.4- and 0.1-fold and a 5-fold increase in the RANK-L/OPG ratio (Li et al., 2018). This led to a 0.5-fold decrease in osteoblast markers and a 1.5-fold increase in osteoclast markers (Li et al., 2018). Also under microgravity, osteoclast cells showed 6-fold increased TRAF6 and 14.5-fold increased TRAIL, while the osteoclast marker TRAP increased 1.7-fold (Sambandam et al., 2016).
Dose Concordance
Strong evidence exists in the current literature suggesting a dose concordance between alterations of signaling pathways and altered bone cell homeostasis. Exposure to radiation (X-rays and gamma rays) ranging from 0.25-12 Gy and microgravity in mice, rat, and osteoblast cell models shows significant linear dose-dependent diminishment of signaling molecules essential to osteoblast differentiation, including Runx2, Sox2/Nanog, H2S and ß-catenin. Studies observing diminishment of these signaling molecules present significant dose-dependent linear decreases in ALP and OCN activity/expression as well, indicating depressed osteoblast function as a result (Bai et al., 2020; Chen et al., 2020; Li et al., 2020; Liu et al., 2018). Further signaling changes in osteoblasts occur under low-to-high dose radiation (0.25 to >2 Gy) and microgravity, with significant increases in osteoblast production of sclerostin, inhibitor of the Wnt/ß-catenin pathway. These changes result in significant linear dose-dependent decreases in ALP activity and osteoblast number at radiation doses greater than 0.25 Gy and/or microgravity exposure (Chandra et al., 2017; Goyden et al., 2015; Li et al., 2020).
One study showed dysregulation of the nuclear factor erythroid 2-related factor/ heme oxygenase-1 (Nrf2/HO-1) pathway and downstream effects on bone metabolism. Dose-dependent increases in protein expression of both Nrf2 and HO-1 were observed following high doses of radiation exposure (>2 Gy) with linear dose-dependent decreases in ALP activity in osteoblasts (Kook et al., 2015). Another study examined hydrogen sulfide level, a known gasotransmitter (a class of neurotransmitters) serving many physiological and pathophysiological functions. Decreased levels of this transmitter by microgravity exposure similarly reduced OCN activity and ALP expression in osteoblasts (Yang et al., 2019).
Osteoblasts and osteocytes have also been shown to upregulate the production of cytokines (interleukin (IL)-6 and RANK-L, an osteoclastogenic cytokine) following low and high doses of radiation or microgravity exposure. Alterations in these signaling molecules resulted in upregulation in bone resorption and expression of TRAP (He et al., 2019; He et al., 2020; Rucci et al., 2007). Further, production of OPG, a RANK-L inhibitor, by osteoblasts is significantly diminished under radiation and microgravity exposure, strengthening the stimulatory effect of RANK-L on osteoclasts leading to enhanced expression of TRAP and bone resorption pit area (He et al., 2019; He et al., 2020; Rucci et al., 2007; Yang et al., 2019).
Osteocytes irradiated with gamma rays >2 Gy showed significant linear dose-dependent upregulation in HMGB1, a signaling molecule released by apoptotic osteocytes involved in osteoclast recruitment. Upregulation of HMGB1 resulted in a similar dose-dependent increase in osteoclast count, along with upregulation in the RANK-L/OPG ratio indicating increased resorptive activity (He et al., 2019). Osteoclastogenesis pathways downstream to RANK-L-induced activation also show significant dysregulation under microgravity or ionizing radiation exposure. Microgravity exposure resulted in the upregulation of tumor necrosis factor receptor-associated factor 6 (TRAF6), an osteoclastogenic signaling molecule activated by RANK, and tumor necrosis factor-related apoptosis inducing ligand (TRAIL), an inhibitor of OPG, resulting in significantly enhanced osteoclast count and osteoclastogenesis (Sambandam et al., 2016). Osteoclasts exposed to microgravity, or 2 Gy X-rays show significant upregulation in NFATc1, the master transcription factor for osteoclastogenesis, and nuclear factor kappa B (NF-kB), an inducible cytokine transcription factor. Upregulation of NFATc1 and NF-kB results in severely enhanced TRAP expression, osteoclast area, and resorption pit area, indicating increased bone resorption (Saxena et al., 2011; Zhang et al., 2019). Further, phosphorylation of intracellular signaling components, ERK and phospholipase C (PLCγ2), involved in cell survival and proliferation are upregulated in microgravity-exposed osteoclasts. Enhanced ERK and PLCγ2 results in an enhanced count of TRAP-positive multinucleated osteoclasts, indicating increased bone resorption (Saxena et al., 2011).
With the exception of the study by Rucci et al. (2007), studies that examined the effects of a range of doses of radiation on a single model found that significant changes to signaling pathways occurred at lower or equal doses than increases in altered bone cell homeostasis, thus providing evidence for dose concordance between the upstream and downstream KEs (Bai et al., 2020; He et al., 2019; Kook et al., 2015; Li et al., 2020). For example, Bai et al. (2020) showed in vitro that both signaling molecule Runx2 and osteoblast activity significantly decreased at all doses from 2-10 Gy of gamma irradiation. Similarly, osteocytes irradiated with gamma rays showed changes in the expression of multiple signaling molecules after 4 and 8 Gy but not after 2 Gy, while TRAP-positive osteoclasts increased at 4 and 8 Gy as well, but also not after 2 Gy (He et al., 2019). Kook et al. (2015) used X-rays at the same doses and found altered signaling at 4 and 8 Gy but not at 2 Gy. Osteoblast activity decreased at 4 and 8 Gy, but not at 2 Gy (Kook et al., 2015). Using slightly lower doses, Li et al. (2020) found that altered expression of signaling molecule Runx2 and decreased osteoblast activity both occurred at the same dose of 0.5 Gy, but neither changed at 0.25 Gy.
Time Concordance
Many studies using in vitro mouse and human as well as in vivo mouse models exposed to microgravity and X-ray irradiation from 2 to 8 Gy show that bone cell altered bone cell homeostasis occurs at the same time or after altered signaling in a time-course. Altered signaling molecules including Runx2, RANK-L, OPG and Nrf2 were mostly found altered 1 to 3 days after a stressor (Goyden et al., 2015; Kook et al., 2015; Li et al., 2020; Liu et al., 2018). Bone cell markers were frequently found decreased weeks after a stressor (Kook et al., 2015; Li et al., 2020; Liu et al., 2018; Zhang et al., 2019).
Essentiality
Studies examining the inhibition or knock-down of signaling molecules strongly support the relationship between altered cell differentiation signaling and bone cell altered bone cell homeostasis. In one study, treatment with OPG, an inhibitor for RANK-L, reversed the effect of microgravity on osteoclast activity, decreasing it to well-below control levels, suggesting a role for RANK-L in microgravity-induced osteoclastogenesis (Rucci et al., 2007). Treatment with doxycycline, known to inhibit autophagy in osteoclasts, reversed the effect of irradiation on the osteoblastogenic transcription factor Runx2, ultimately restoring ALP activity at X-ray doses of 0.25-4 Gy completely to control levels (Li et al., 2020).
Sclerostin is a protein known to inhibit the Wnt/ß-catenin canonical pathway by competing for the Wnt receptor. Chandra et al. (2017) observed that sclerostin knock-out increased osteoblast activity and decreased osteoclast activity, by replenishing ß-catenin protein expression, thereby strongly favouring osteoblastogenesis. Further, overexpression of ß-catenin in osteoblasts has been shown to reverse the effect of simulated microgravity on ß-catenin protein expression, and partially reversing its effect on ALP staining area; ß-catenin knockdown had the opposite effect under microgravity (Chen et al., 2020). Knockdown of TRAIL, which induces osteoclastogenesis by sequestering the RANK-L inhibitor OPG, reversed the effect of microgravity on osteoclast numbers (Sambandam et al., 2016). HMGB1 is a protein released by apoptotic osteocytes that mediates RANK-L-induced osteoclastogenesis by interacting with receptor for advanced glycation end-products (RAGE); He and associates confirmed this under gamma radiation-induced osteoclastogenesis, as treatment with HMGB1 antibody fully reversed the effect of radiation on osteoclast count (He et al., 2019; Zhou et al., 2008). A role for hydrogen sulfide in osteoblast and osteoclast differentiation under microgravity has also been suggested, as treatment with H2S donor GYY4137 leads to decreased RANK-L/OPG production ratio by osteoblasts and increased ALP activity (Yang et al., 2019).
α-macroglobulin (α2M) is a glycoprotein known to exert radioprotective effects on cells, and treatment of osteoblasts with α2M was shown to significantly reverse the effect of radiation on protein expression of transcription factors Runx2 and Sox2, and osteoglycin (OGN), while also reversing its effect on ALP activity, returning the values to control levels (Liu et al., 2018). A significant role for iron in the induction of osteoclastogenesis under both radiation and non-radiation conditions was posited, as treatment with iron chelator deferoxamine mesylate (DFO) fully decreased serum ferritin and iron levels, while also decreasing osteoclast and resorption pit area by 100% in both irradiated and non-irradiated groups (Zhang et al., 2019).
Exposure to pulsed electromagnetic fields (PEMFs) has also shown promise in improving the effects of modeled microgravity on measures of bone cell function. In one study, PEMF exposure together with hindlimb suspension of rats showed significant improvement in protein expression related to bone cell function, with increased expression of Runx2 and OSX (involved in early osteoblast maturation), and BMP-2 (an osteoblast stimulatory molecule), along with significant decrease in the RANK-L/OPG ratio (osteoclast stimulatory molecule and its inhibitor) relative to the hindlimb suspension alone group. A role of the sAC/cAMP/PKA/CREB signaling pathway was also implicated in these improvements, as phosphorylation of its key components, including protein kinase A (PKA) and (cAMP response element-binding protein) CREB, and expression of soluble adenylyl cyclases (sAC) and cAMP were significantly improved in comparison to the hindlimb suspended group. These changes were ultimately accompanied by significant improvements in bone deposition markers osteocalcin and propeptide of type I procollagen (PIPN) and decreases in bone resorption markers TRAP5b and collagen C-terminal telopeptide (CTX)-1 (Li et al., 2018)

Uncertainties and inconsistencies:
- Some studies suggest radiation exposure at doses at or below 2 Gy result in no significant changes in osteoblast and osteoclast activity, as measured by ALP and TRAP expression, respectively (Kook et al., 2015; He et al., 2019). These studies, however, are inconsistent with other studies examining the effects of radiation doses from 0.25-2 Gy, which report significant, dose-dependently diminished ALP activity, and enhanced count of TRAP-positive osteoclasts (Li et al., 2020; Zhang et al., 2019). Further research is needed to elucidate the effects of lower doses of ionizing radiation on osteoblasts and osteoclasts, as well as their dose-dependent effects.

Known modulating factors:
Modulating factor | Details | Effects on the KER | References
Drug | Doxycycline (autophagy inhibitor) | Treatment partially restored the radiation-induced decreases in autophagy markers as well as increased Runx2 signaling protein and ALP5 (osteoblastogenesis marker) levels. | Li et al., 2020
Drug | Anti‐HMGB1 neutralizing antibody | Treatment with 0.5 μg/ml completely prevented the increased RANK-L/OPG ratio and the increased osteoclastogenesis. | He et al., 2019
Drug | α2M | Treatment with 0.25 and 0.5 mg/mL slightly restored all endpoints of altered signaling as well as ALP activity. | Liu et al., 2018
Drug | N-acetyl cysteine (antioxidant) | Treatment reduced Nrf1 and HO-1 levels and restored Runx2 levels and ALP activity. | Kook et al., 2015
Drug | GYY4137 (25mg/kg per day) | Treatment on rats exposed to hindlimb suspension found increased levels of osteocalcin close to control levels. | Yang et al., 2019
Pulsed electromagnetic field | 50 Hz, 0.6 mT pulsed electromagnetic field for 1.5 h/day during hind-limb suspension | Treatment restored signaling pathways as well as osteoblast markers to control levels. | Li et al., 2018
Drug | 1 nM r-irisin | Treatment after simulated microgravity slightly restored ALP and collagen type 1 alpha-1 α1 levels. | Chen et al., 2020
Drug | DFO | Can completely inhibit osteoclast formation and bone resorption in vitro. | Zhang et al., 2019
Genetic | IL-6 knockdown | IL-6 knockdown with an IL-6 antibody partially reversed microgravity effect on all parameters of signaling pathways, osteoblastogenesis, and osteoclastogenesis | He et al., 2020

Quantitative understanding:
The following are a few examples of quantitative understanding of the relationship. All reported findings are statistically significant at various alpha levels as listed in the original sources

Response-response relationship:
Dose/Incidence Concordance
Reference | Experiment Description | Result
Li et al., 2020 | In vitro. Mouse pre-osteoblastic MC3T3‑E1 was irradiated with X-rays at 0.25, 0.5, 1, 2, and 4 Gy. Runx2 transcription factor was measured to determine signaling. ALP5 activity was measured to determine osteoblastogenesis. | All endpoints changed dose-dependently. Runx2 expression and ALP5 activity both decreased a maximum of 0.4-fold after 4 Gy. Runx2 expression and ALP activity both first decreased significantly at 0.5 Gy.
Zhang et al., 2019 | In vivo. 4-week-old male C57BL/6J mice were irradiated with 2 Gy X-rays at 0.23 Gy/s. Levels of NFATc1 and NF-κB transcription factors in the RANK-L/RANK pathway of osteoclastogenesis were determined. A TRAP stain was performed to determine osteoclast area. | NFATc1 increased 2.9-fold and NF-κB increased 1.5-fold after 2 Gy. TRAP-positive surface area increased 2.3-fold after 2 Gy.
He et al., 2019 | In vitro. Osteocyte‐like MLO‐Y4 cells were irradiated with 137Cs gamma rays at 2, 4, and 8 Gy. HMGB1 and the RANK-L/OPG ratio (OPG inhibits RANK-L) protein and mRNA levels were determined to measure altered signaling. Osteoclast differentiation was measured in preosteoclast RAW264.7 cells co-cultured with irradiated MLO‐Y4 cells using TRAP staining. | No significant changes were observed at 2 Gy. HMGB1 protein and mRNA levels both increased, with protein levels increasing 2.5-fold at 4 Gy and 4-fold after 8 Gy. RANK-L increased and OPG decreased shown by both protein and mRNA levels, with the RANK-L/OPG ratio of mRNA levels increasing 1.8-fold at 4 Gy and 2.5-fold at 8 Gy. The number of TRAP-positive cells increased 1.3-fold at 4 Gy and 1.8-fold at 8 Gy.
Chandra et al., 2017 | In vivo. An experiment was conducted on male C57BL/6 mice (8–10 weeks) exposed to 16 Gy X-ray radiation at a rate of 1.65 Gy/min. Sclerostin, an inhibitor of the Wnt/ß-catenin pathway. Osteoblast number was determined. | 16 Gy radiation exposure led to a 2.5-fold increase in sclerostin and a 0.5-fold decrease in osteoblast number.
Bai et al., 2020 | In vitro. Bone marrow derived MSCs (bmMSCs), osteoblast precursors from 4-week-old male Sprague–Dawley rats were irradiated with 2, 5, and 10 Gy of 137Cs gamma rays. The Runx2 transcription factor part of osteoblastogenic pathways was measured. ALP (osteoblastogenesis marker) activity was measured. | Runx2 decreased significantly after 2, 5, and 10 Gy, reaching a maximum 0.6-fold decrease at 10 Gy. ALP activity decreased significantly at 2, 5, and 10 Gy, following a linear trend to a maximum decrease of 48.2% (from 218 U/mg protein to 113 U/mg protein) at 10 Gy.
Liu et al., 2018 | In vitro. hBMMSCs were irradiated with 8 Gy of X-rays at 1.24 Gy/min. The Runx2 transcription factor part of osteoblastogenic pathways and OGN (inhibits osteoclasts) were measured. Sox2 and Nanog (cytokine markers of stem cell pluripotency) were measured. ALP (osteoblastogenesis marker) activity was measured. | Runx2 and OGN both decreased about 0.5-fold at 8 Gy. Sox2 and Nanog both decreased more than 0.1-fold at 8 Gy. ALP activity decreased about 0.5-fold at 8 Gy.
Kook et al., 2015 | In vitro. MC3T3-E1 osteoblast cells were irradiated with 2, 4, and 8 Gy of X-rays at 1.5 Gy/min. The Runx2 transcription factor mRNA levels as well as proteins in the Nrf2/HO-1 pathway were measured. ALP activity was measured to determine osteoblast function. | Runx2 mRNA decreased 0.5-fold after 8 Gy. HO-1 was increased 3-fold after 4 Gy and 5-fold after 8 Gy (non-significant increase at 2 Gy). Nrf2 increased 2.3-fold after 8 Gy. ALP activity decreased 0.3-fold after 8 Gy (non-significant decrease at 2 Gy).
Goyden et al., 2015 | In vitro. The MC3T3-E1 pre-osteoblast cells were subject to microgravity. RANK-L, OPG, and sclerostin mRNA levels were measured to determine altered signaling. OCN and collagen α1 mRNA levels (osteoblast markers) were measured. | RANK-L was increased 1.3-fold, OPG decreased 0.8-fold, and sclerostin increased 1.7-fold. OCN and collagen α1 were decreased 0.6-fold.
He et al., 2020 | In vivo and in vitro. Male 10-week-old C57BL/6J mice were subject to hind-limb suspension. MC3T3-E1 cells were exposed to modeled microgravity. The RANK-L/OPG ratio of signaling molecules was determined. ALP and OCN for osteoblasts and TRAP for osteoclasts were determined. | In the hind-limb suspended mice, RANK-L/OPG ratio increased 3.5-fold, ALP decreased 0.3-fold, OCN decreased 0.5-fold, TRAP increased 2-fold. In MC3T3-E1 cells, RANK-L expression was increased 75% and OPG decreased 33%. This was accompanied by a ~50% in ALP mRNA expression and a 0.4-fold decrease in ALP activity.
Li et al., 2018 | In vivo. Female 3-month-old Wistar rats were subjected to microgravity for 4 weeks. Runx2, OSX, BMP-2, RANK-L, OPG signaling proteins and components of the sAC/cAMP/PKA/CREB signaling pathway were measured. OCN and PIPN were measured for osteoblastogenesis and TRAP5b and CTX-1 were measured for osteoclastogenesis in serum. | Runx2 decreased 0.3-fold, OSX 0.4-fold, BMP-2 0.1-fold, OPG/RANK-L 0.2-fold. Phosphorylated PKA and CREB both decreased more than 0.5-fold. Osteoblast markers decreased about 0.5-fold, while osteoclast markers increased about 1.5-fold.
Rucci et al., 2007 | In vitro. Calvaria and primary osteoclasts from 7-day-old CD1 mice were differentiated into osteoblasts and osteoclasts, respectively, and exposed to microgravity at 0.08 G or 0.008 G for 24 h. The RANK-L/OPG ratio was determined. ALP activity (osteoblast marker) and TRAP level (osteoclast marker) were determined. | The RANK-L/OPG ratio showed a nonsignificant 1.4-fold increase after 0.08 G and a 4-fold increase after 0.008 G. TRAP increased 2.4-fold after 0.08 G and 5.6-fold after 0.008 G. ALP activity and expression did not significantly change.
Saxena et al., 2011 | In vitro. RAW264.7 murine macrophage cells and mouse bone marrow macrophage precursors were exposed to microgravity. All cells were cultured with RANK-L. The signaling molecules ERK, p38, NFATc1, and PLCγ2 were measuredt. TRAP and CTSK mRNA levels (osteoclast markers) were measured. | Phosphorylated ERK, PLCγ2, and p38 as well as NFATc1 were increased after microgravity. TRAP and CTSK increased 3.5-fold in RAW264.7 cells. TRAP increased 3-fold and CTSK increased 7.5-fold in mouse bone marrow macrophages.
Yang et al., 2019 | In vivo and in vitro. Rats were exposed to microgravity conditions by hindlimb suspension. An in vitro model used MC3T3-E1 (osteoblast-like cells) in a bone cell differentiation media exposed to microgravity conditions. RANK-L and OPG were measured as part of RANK signaling pathway. Plasma H2S concentration, a gasotransmitter serving many physiological/pathophysiological roles, and endogenous H2S produced by osteoblasts were monitored. Osteoblastogenesis was measured by serum OCN and ALP. | Concentration of RANK-L increased significantly by 1.5–fold, while OPG concentration decreased by 0.71–fold. Endogenous H2S production by osteoblasts and concentration in plasma were decreased 0.66-fold. ALP activity decreased 0.53-fold after microgravity simulation in rats. OCN levels in sera of rats exposed to hindlimb suspension decreased 0.6-fold. Rats experienced a 3-fold increase in tibia IL-6, while osteoblasts supernatant had a 4-fold increase in IL-6.
Chen et al., 2020 | In vivo and in vitro. 2-month-old mice were subject to hindlimb unloading to simulate microgravity. An in vitro model of primary osteoblasts isolated from murine femurs were exposed to microgravity for 48-hours. β-catenin mRNA and protein expression were determined. ALP, an osteoblast marker, and collagen type 1 alpha-1 were measured as osteoblastogenesis markers. | Following hindlimb unloading, PCR analysis of β-catenin showed decreased expression by 0.45-fold in both in vivo mice after 28 days and in vitro primary osteoblasts after 48 h. In vitro β-catenin protein expression decreased by 0.5-fold. The mRNA expressions of ALP and collagen type 1 alpha-1 were downregulated by 93.9% and 62.4%, respectively, in vivo, and were both downregulated by 60% in vitro.
Sambandam et al., 2016 | In vitro. Osteoclast cells were taken from the bone marrow of 6- to 8-week-old C57BL/6 mice and exposed to 0.008 G for 24h. The mRNA of TRAF6 signaling molecule downstream of RANK was measured. The mRNA of TRAIL (proliferative signaling molecule) was also measured. TRAP staining was performed to measure osteoclastogenesis. Western blots were also performed to confirm changes in mRNA levels. | Following 0.008G, signaling molecules TRAF6 and TRAIL increased 6-fold and 14.5-fold, respectively. TRAP increased 1.7-fold after 0.008G.

Time scale:
Time Concordance
Reference | Experiment Description | Result
Li et al., 2020 | In vitro. Mouse pre-osteoblastic MC3T3‑E1 was irradiated with X-rays at various doses. Runx2 transcription factor was measured to determine signaling. ALP5 activity was measured to determine osteoblastogenesis. | Runx2 and ALP5 activity both decreased a maximum of 0.4-fold after 72 h. ALP5 activity was also observed decreased the same amount after 1 and 2 weeks.
Zhang et al., 2019 | In vivo. 4-week-old male C57BL/6J mice were irradiated with 2 Gy X-rays at 0.23 Gy/s. Levels of NFATc1 and NF-κB transcription factors in the RANK-L/RANK pathway of osteoclastogenesis were determined. A TRAP stain was performed to determine osteoclast area. | NFATc1 increased 2.9-fold and NF-κB increased 1.5-fold after 28 days. TRAP-positive surface area increased 2.3-fold after 28 days.
Liu et al., 2018 | In vitro. hBMMSCs were irradiated with 8 Gy of X-rays at 1.24 Gy/min. The Runx2 transcription factor was measured. Sox2 and Nanog (cytokine markers of stem cell pluripotency) were measured. ALP (osteoblastogenesis marker) activity was measured. | Sox2 and Nanog both decreased more than 0.1-fold after 24h. Runx2 decreased about 0.5-fold at 1 week. ALP activity decreased about 0.5-fold at 1 week.
Kook et al., 2015 | In vitro. MC3T3-E1 osteoblast cells were irradiated with X-rays at 1.5 Gy/min. The mRNA of Runx2 transcription factor well as proteins in the Nrf2/HO-1 pathway were measured. ALP activity and mRNA level were measured to determine osteoblast function. | Runx2 mRNA decreased 0.5-fold at 1-3 days after 8 Gy irradiation. HO-1 was increased 4.5-fold at 2 days. Nrf2 increased 2.3-fold at 1 day. ALP activity decreased 0.3-fold after 7 days.
Goyden et al., 2015 | In vitro. The MC3T3-E1 pre-osteoblast cells were subject to microgravity at 0 G. The mRNA of RANK-L, OPG, and sclerostin was measured to determine altered signaling. The mRNA of OCN and collagen α1 (osteoblast markers) was measured to determine osteoblast function. | RANK-L was increased 1.3-fold, OPG decreased 0.8-fold, and sclerostin increased 1.7-fold after 48 h of microgravity. OCN and collagen α1 were decreased 0.6-fold after 48 h of microgravity. IL-6 increased 2-fold after 48 h, where the maximum change in OCN was observed, but not after 12 h.

Feedback loops:
Not Identified

Taxonomic applicability:
The evidence for the taxonomic applicability to humans is low as majority of the evidence is from in vitro human-derived cells and in vivo animal models. The relationship is supported primarily by studies from mice models and rat models. The relationship has been shown in both male and female animal models and plausible at any life stage. However, majority of studies use preadolescence and adolescence animal models.

References:
Arfat, Y. et al. (2014), "Physiological Effects of Microgravity on Bone Cells", Calcified Tissue International, Vol. 94/6, Nature, https://doi.org/10.1007/s00223-014-9851-x
Bai, J. et al. (2020), "Irradiation-induced senescence of bone marrow mesenchymal stem cells aggravates osteogenic differentiation dysfunction via paracrine signaling", American Journal of Physiology - Cell Physiology, Vol. 318/5, American Physiological Society, https://doi.org/10.1152/ajpcell.00520.2019.
Bellido, T. (2014), "Osteocyte-Driven Bone Remodeling", Calcified Tissue International, Vol. 94/1, Nature, https://doi.org/10.1007/s00223-013-9774-y.
Boyce, B. F. and L. Xing. (2007), "The RANKL/RANK/OPG pathway", Current Osteoporosis Reports, Vol. 5/3, Nature, https://doi.org/10.1007/s11914-007-0024-y
Chandra, A. et al. (2017), "Suppression of Sclerostin Alleviates Radiation-Induced Bone Loss by Protecting Bone-Forming Cells and Their Progenitors Through Distinct Mechanisms", Journal of Bone and Mineral Research, Vol. 32/2, Wiley, https://doi.org/10.1002/jbmr.2996.
Chatziravdeli, V., G. N. Katsaras and G. I. Lambrou. (2019), "Gene Expression in Osteoblasts and Osteoclasts Under Microgravity Conditions: A Systematic Review", Current Genomics, Vol. 20/3, Bentham Science Publishers, https://doi.org/10.2174/1389202920666190422142053.
Chen, G., C. Deng and Y.-P. Li. (2012), "TGF-β and BMP Signaling in Osteoblast Differentiation and Bone Formation", International Journal of Biological Sciences, Vol. 8/2, Ivyspring International Publisher https://doi.org/10.7150/ijbs.2929.
Chen, Z. et al. (2020), "Recombinant irisin prevents the reduction of osteoblast differentiation induced by stimulated microgravity through increasing β-catenin expression", International Journal of Molecular Sciences, Vol. 21/4, MDPI, Basel, https://doi.org/10.3390/ijms21041259.
Donaubauer, A. J. et al. (2020), "The influence of radiation on bone and bone cells—differential effects on osteoclasts and osteoblasts", International Journal of Molecular Sciences, Vol. 21/17, MDPI, Basel, https://doi.org/10.3390/ijms21176377
Goyden, J. et al. (2015), "The effect of OSM on MC3T3-E1 osteoblastic cells in simulated microgravity with radiation", PLoS ONE, Vol. 10/6, PLOS, San Francisco, https://doi.org/10.1371/journal.pone.0127230.
He, B. et al. (2020), "Blockade of IL-6 alleviates bone loss induced by modelled microgravity in mice", Canadian Journal of Physiology and Pharmacology, Vol. 98/10, Canadian Science Publishing, https://doi.org/10.1139/cjpp-2019-0632.
He, F. et al. (2019), "Irradiation-Induced Osteocyte Damage Promotes HMGB1-Mediated Osteoclastogenesis In Vitro", Journal of Cellular Physiology, Vol. 234/10, Wiley, New York City, https://doi.org/10.1002/jcp.28351.
Kook, S. H. et al. (2015), "Irradiation inhibits the maturation and mineralization of osteoblasts via the activation of Nrf2/HO-1 pathway", Molecular and Cellular Biochemistry, Vol. 410/1–2, Nature, https://doi.org/10.1007/s11010-015-2559-z.
Li, R. et al. (2020), "Effect of autophagy on irradiation‑induced damage in osteoblast‑like MC3T3‑E1 cells", Molecular Medicine Reports, Vol. 22/4, Spanditos Publications, https://doi.org/10.3892/mmr.2020.11425.
Li, W. Y. et al. (2018), "Pulsed electromagnetic fields prevented the decrease of bone formation in hindlimb-suspended rats by activating sAC/cAMP/PKA/CREB signaling pathway", Bioelectromagnetics, Vol. 39/8, Wiley, https://doi.org/10.1002/bem.22150.
Liu, Y. et al. (2018), "Protective Effects of α‑2‑Macroglobulin on Human Bone Marrow Mesenchymal Stem Cells in Radiation Injury", Molecular Medicine Reports, Vol. 18/5, Spanditos Publications, https://doi.org/10.3892/mmr.2018.9449.
Maeda, K. et al. (2019), "The Regulation of Bone Metabolism and Disorders by Wnt Signaling", International Journal of Molecular Sciences, Vol. 20/22, https://doi.org/10.3390/ijms20225525.
Manolagas, S. C. and M. Almeida. (2007), "Gone with the Wnts: β-Catenin, T-Cell Factor, Forkhead Box O, and Oxidative Stress in Age-Dependent Diseases of Bone, Lipid, and Glucose Metabolism", Molecular Endocrinology, Vol. 21/11, MDPI, Basel, https://doi.org/10.1210/me.2007-0259.
Rucci, N. et al. (2007), "Modeled microgravity stimulates osteoclastogenesis and bone resorption by increasing osteoblast RANKL/OPG ratio", Journal of Cellular Biochemistry, Vol. 100/2, Wiley, https://doi.org/10.1002/jcb.21059.
Sambandam, Y. et al. (2016), "Microgravity Induction of TRAIL Expression in Preosteoclast Cells Enhances Osteoclast Differentiation", Scientific Reports, Vol. 6, Nature, https://doi.org/10.1038/srep25143.
Saxena, R. et al. (2011), "Modeled microgravity and hindlimb unloading sensitize osteoclast precursors to RANKL-mediated osteoclastogenesis", Journal of Bone and Mineral Metabolism, Vol. 29/1, Nature, https://doi.org/10.1007/s00774-010-0201-4.
Smith, J. K. (2020a), "Microgravity, Bone Homeostasis, and Insulin-Like Growth Factor-1", Applied Sciences, Vol. 10/13, MDPI, Basel, https://doi.org/10.3390/app10134433.
Smith, J. K. (2020b), "Osteoclasts and microgravity", Life, Vol. 10/9, MDPI, Basel, https://doi.org/10.3390/life10090207.
Tian, Y. et al. (2017), "The impact of oxidative stress on the bone system in response to the space special environment", International Journal of Molecular Sciences, Vol. 18/10, MDPI, Basel, https://doi.org/10.3390/ijms18102132.
Willey, J. S. et al. (2011), "Ionizing Radiation and Bone Loss: Space Exploration and Clinical Therapy Applications", Clinical Reviews in Bone and Mineral Metabolism, Vol. 9, Nature, https://doi.org/10.1007/s12018-011-9092-8.
Yang, M. et al. (2019), "Treatment with hydrogen sulfide donor attenuates bone loss induced by modeled microgravity", Canadian Journal of Physiology and Pharmacology, Vol. 97/7, Canadian Science Publishing, https://doi.org/10.1139/cjpp-2018-0521.
Zhang, J. et al. (2019), "Lowering iron level protects against bone loss in focally irradiated and contralateral femurs through distinct mechanisms", Bone, Vol. 120/October 2018, Elsevier, Amsterdam, https://doi.org/10.1016/j.bone.2018.10.005.
Zhou, Z. et al. (2008), "HMGB1 Regulates RANKL-Induced Osteoclastogenesis in a Manner Dependent on RAGE", Journal of Bone and Mineral Research, Vol. 23/7, Wiley, https://doi.org/10.1359/jbmr.080234.